histamine biosynthesis

Organism: Homo sapiens
Source: HumanCyc (Pathway Commons 12) PWY-6173

General Background histamine is a biologically active diamine with important roles; it is involved in the immune response, gastric secretion, neurotransmission and cell growth. histamine metabolism includes its biosynthesis, degradation, storage, secretion and receptor interaction. Most current anti-histamine drugs interfere with cellular receptor interaction (reviewed in (PMID 15612036, 18377770)). The transport and compartmentalization of histamine in relevant cell types is an important area about which little is currently known (PMID 16648665). It has been suggested that histamine and polyamine metabolism may be interrelated (reviewed in (PMID 16364195)). See pathway histamine degradation. The enzyme histidine decarboxylase is responsible for histamine biosynthesis from his. In humans, his is considered to be an essential amino acid that must be obtained in the diet, because the human genome lacks his biosynthetic enzymes (PMID 15173430, 10867060). Histidine decarboxylase is of interest as a drug target (PMID 16547811) due to the role of histamine in pathological states such as inflammatory, neurological and neuroendocrine diseases, as well as osteoporosis and some neoplasias. However, the mammalian enzyme has not yet been fully structurally characterized due to its instability in purified preparations (reviewed in (PMID 15612036)). Histidine decarboxylase knockout mice have been constructed and studied, giving new insights into the role of histamine in physiological processes (PMID 12763012, 12716972, 17982051). In both Gram-negative and Gram-positive bacteria, strains of some species have been shown to produce inducible histidine decarboxylases. These enzymes are responsible for instances of histamine poisoning resulting from the toxic effects of ingesting spoiled food containing high levels of histamine (in (PMID 18756395)). Reports of histamine contamination in food, especially fish (PMID 17220267) and fermented food including wine (PMID 18065614), make this a significant economic issue, as well as a significant health risk (in (PMID 15964650)). As an aid in the assay of histamine in food and wine, a histamine dehydrogenase with high specificity for histamine as substrate has been characterized from Rhizobium sp. (PMID 15964650). About This Pathway In animals, his can be taken up by membrane transporters in relevant cell types (reviewed in (PMID 9790568, 9050235) and converted to histamine by histidine decarboxylase. During inflammatory reactions, large amounts of histamine are released from effector cells (mast cells and basophils) where it is stored in intracellular granules. Mast cells and basophils contain the highest amounts of histamine and histidine decarboxylase, but other cell types also contain histidine decarboxylase and can release histamine immediately after its synthesis. The enzyme can be modulated by a variety of stimuli in vivo including allograft rejection, infection, inflammation and stimulation by lipopolysaccharide (in (PMID 17982051) and reviewed in (PMID 12102747)). In mammals, histidine decarboxylase is a pyridoxal-P-dependent enzyme (PMID 15583342). The mammalian enzymes appear to undergo post-translational proteolysis to produce active forms. Reviewed in (PMID 15612036).
Evidence (PubMed): 8096176, 2745463, 2033044, 15612036

Steps:

(1) L-histidine + H+ = CO2 + histamine
Inputs: H+ + his
Outputs: histamine + CO2
Location: cytosol
Enzyme or catalyst: HDC (EC 4.1.1.22)

Genes (1): HDC